A drug

Properties:
  Formula: C23H46N6O13. H2SO4
  Exact mass: 712.2797
  Mol weight: 712.7222

Efficacy:
  Antibacterial, Protein biosynthesis inhibitor

Targets:
  30S ribosomal subunit

Pathways of the targets:
  Ribosome (ko03010)

Interactions:
  Drug interaction

Class:
  Antibacterial
  DG01447  Aminoglycoside antibiotic

This drug is Framycetin sulfate.
KEGG drug D07994
Also called: Neomycin B sulfate; Isofra (TN)

Classification:
  Anatomical Therapeutic Chemical (ATC) classification > D DERMATOLOGICALS > D09 MEDICATED DRESSINGS > D09A MEDICATED DRESSINGS > D09AA Medicated dressings with antiinfectives > D09AA01 Framycetin
  Anatomical Therapeutic Chemical (ATC) classification > R RESPIRATORY SYSTEM > R01 NASAL PREPARATIONS > R01A DECONGESTANTS AND OTHER NASAL PREPARATIONS FOR TOPICAL USE > R01AX Other nasal preparations > R01AX08 Framycetin
  Anatomical Therapeutic Chemical (ATC) classification > S SENSORY ORGANS > S01 OPHTHALMOLOGICALS > S01A ANTIINFECTIVES > S01AA Antibiotics > S01AA07 Framycetin

Comment:
  ATC code: D09AA01 R01AX08 S01AA07
  Chemical structure group: DG01446

Cross-references:
  CAS: 28002-70-2
  PubChem: 96024688
  ChEMBL: CHEMBL1275977
  LigandBox: D07994
  NIKKAJI: J262.631D
